Pathway figure: Acetylation of IFNAR-ISGF3 pathway is required for the antiviral activity of IFNA
Paper: Regulation of STAT Signaling by Acetylation. Shougang Zhuang. Cell Signal. ;25(9):1924-1931. PMC4550442, Figure 3
Text mining of the figure suggests these Homo sapiens genes: IFNAR1, IFNAR2, STAT2, IRF9

Caption: Acetylation of IFNαR-ISGF3 pathway is required for the antiviral activity of IFNα. Upon stimulation with IFNα, CBP is translocated from the nucleus to the cytosol and induces IFNαR acetylation on Lys 399. IRF9 interacts with this acetylation site leads to formation of the ISGF3 complex, which includes IRF9, STAT1 and STAT2. This complex is then translocated to the nucleus where it binds DNA and drives gene expression.
